Kinase or kinase group: TIE2 (TEK receptor tyrosine kinase)
Species: Homo sapiens
Database: Phospho.ELM

Substrates and sites (1):
- TEK (TEK receptor tyrosine kinase): Y992 DFGLSRGQEVYVKKTMGRLPV; Y1048 PYCGMTCAELYEKLPQGYRLE; Y1102 LNRMLEERKTYVNTTLYEKFT; Y1108 ERKTYVNTTLYEKFTYAGIDC; Y1113 VNTTLYEKFTYAGIDCSAEEA; PMID 11513602, 12082108, 10521483, 12665569
